Pathway figure: Functions of miRNAs in EOC metastasis
Paper: The Role of microRNAs in Epithelial Ovarian Cancer Metastasis. Vu Hong Loan Nguyen, et al. Int J Mol Sci. 2020 Oct;21(19):7093. PMC7583982, F2
Text mining of the figure suggests these Homo sapiens genes: MIR616, MIR708, MIR6126, CDH1, CDH2, MTOR, MIR520H, MIR936, MIR552

Caption: Functions of miRNAs in EOC metastasis. miRNAs which are upregulated and promote metastasis-related processes are depicted in green boxes while downregulated miRNAs which inhibit metastatic-related processes are listed in red boxes. miRNAs directly and indirectly regulate epithelial-to-mesenchymal transition (EMT) by targeting E-cadherin and E-cadherin repressors, such as ZEB, Snail, Slug, and Twist, and associated signaling pathways. miR-9 directly targets E-cadherin to activate EMT while miR-25, miR-101-3p, miR-130b, miR-145, miR-150, and miR-1236-3b directly inhibit expression of E-cadherin repressors, including ZEB1, SNAI2, and TWIST1. Multiple miRNAs, such as miR-18b, miR-19b, miR-205, miR-216b, and miR-552, promote EMT by targeting PTEN, leading to the activation of the PI3K/AKT pathway. In addition, upregulation of miR-590-3p, miR-130a, miR-181a, and miR-520h induces Wnt, mTOR, and TGF-β signaling, respectively, which are known pathways that promote EMT. In contrast, miR-936, miR-375-5p, miR-509-3p, miR-340, miR-377, miR-219-5p, miR-25, and miR-203 attenuate PI3K/AKT, Hippo, Wnt, and TGF-β signaling pathways and inhibit cell migration, invasion, and EMT. Furthermore, downregulation of miR-139-5p, miR-148a-3p, and miR-138, which has been reported to inhibit ROCKs and LIMK1 expression, increases cell motility via GTPase signaling. Metastatic EOC cells float in ascites as single cells or spheroids which exhibit stem cell-like properties. To survive after detaching from primary site and inside ascites, metastatic EOC cells upregulate miR-141 and downregulate miR-489 to modulate anoikis resistance. In the transcoelomic pathway, EOC metastatic cells then adhere to the mesothelium lining and invade peritoneal organs. Upregulation of miR-616 and downregulation of miR-17 and miR-6126 increase cell adhesion via increased expression and activities of integrins and MMPs which recognize and degrade the extracellular matrix (ECM) of the mesothelial cells, respectively. In addition, downregulation of miR-708 increases focal adhesion formation through promoting focal adhesion kinase (FAK) activities. EOC metastasis occurs in an immune-suppressive environment which are modulated by miRNAs. miR-21-5p and miR-29a-3p promote adaptive immune suppression via upregulation of tumor-associated macrophages (TAMs) and induction Treg/Th17 imbalance while miR-20a downregulates MICA/B to avoid recognition by cytotoxic T-cells. Furthermore, EOC tumors increase vascularization and angiogenesis via downregulation of miR-200a, implicating them in distant metastasis through a perfusion pathway.
